Mitogen-activated protein kinase 8 with Phosphate (Mitogen-activated protein kinase 8, MAPK8, UniProt P45983)

Organism: Homo sapiens
Cofactors: Phosphate
EC: 2.7.11.24

Function:
JNK1 isoforms display different binding patterns:beta-1 preferentially binds to c-Jun, whereas alpha-1, alpha-2, and beta- 2 have a similar low level of binding to both c-Jun or ATF2. However, there is no correlation between binding and phosphorylation, which is achieved at about the same efficiency by all isoforms

Regulation:
Dual specificity mitogen-activated protein kinase kinase 4 and Phosphate activates (+) Mitogen-activated protein kinase 8 with Phosphate
Mitogen-activated protein kinase 8 with Phosphate activates (+) Transcription factor AP-1
Dual specificity mitogen-activated protein kinase kinase 4 + Phosphate activates (+) Mitogen-activated protein kinase 8 with Phosphate
Mitogen-activated protein kinase 8 with Phosphate activates (+) Transcription factor AP-1 + Phosphate